Kinetic measurements of one enzymatic reaction
Homo sapiens: enzyme, SLC6A13 (Q9NSD5). Source: Cloning and characterization of a functional human gamma-aminobutyric acid (GABA) transporter, human GAT-2 (PMID 17502375).
  - forward direction; recombinant; pH 7.4, 37 °C; Km(Nipecotic acid) 0.000288 M

Reaction: Na+ + Cl- + Nipecotic acid <-> Na+ + Cl- + Nipecotic acid (SABIO-RK)